Reaction: H+ + NADPH + 4-Fluorobenzaldehyde <-> NADP+ + p-Fluorobenzyl alcohol (SABIO-RK)
MetaNetX Reaction: MNXR130053